(S)-2-phenyloxirane (cpd24037) in ModelSEED biochemistry

formula C8H8O, charge 0, mass 120.0; SMILES c1ccc([C@H]2CO2)cc1; InChIKey AWMVMTVKBNGEAK-MRVPVSSYSA-N

Synonyms: (2S)-2-phenyloxirane; (S)-Styrene oxide; S-(epoxyethyl)benzene; S-phenyloxirane

KEGG C20782; MetaCyc CPD-13773; ChEBI 51014

Formed in:
- O2 + FADH2 + Styrene => H2O + FAD + (S)-2-phenyloxirane (rxn23163, EC 1.14.14.11)
Consumed in:
- (S)-2-phenyloxirane => alpha-Tolualdehyde (rxn23164, EC 5.3.99.-)